Olfr808 (MGI:MGI:3030642)
Organism: Mus musculus
Type: Gene Ontology causal activity model

Annotated activities:
- Or6c65 acts causally upstream of or within G protein-coupled receptor signaling pathway [PMID 14611657]
- Or6c65 acts causally upstream of or within sensory perception of smell [PMID 14611657]
- Or6c65 has olfactory receptor activity [PMID 14611657]
Other statements:
- Or6c65 (located in membrane) [PMID 14611657]